Complex: MCM complex
Organism: Xenopus laevis
Complex Portal accession: CPX-2943
Also called: MCM2-7 heterohexomer; MCM2-7; Minichromosome maintenance (Mcm) 2-7
Assembly: Heterohexamer

Essential for 'once per cell cycle' DNA replication initiation and elongation in eukaryotic cells, associates with the origins of DNA replication to form part of the pre-replicative complex. Activation of the MCM complex at origins by cyclin-dependent kinases and the Cdc7 protein kinase leads to initiation of DNA synthesis. MCM2-7 complexes unwind the double stranded DNA at the origins, recruit DNA polymerases and initiate DNA synthesis.

Properties: Two single hexameric complexes are loaded onto double-stranded origin DNA to form a double hexameric ing-shaped, toroidal complex which uses ATP binding and hydrolysis to engage DNA within its central channel.. The MCM2-MCM5 interaction appears to be the gate that promotes the opening of the MCM2–7 complex. The isolated N-terminal domain of each subunit drives assembly into a head-to-head double hexamer, Forms ATPase active sites at clefts between dimer interfaces, with one subunit contributing the P loop (a series of loops connecting adjacent parallel beta-strands), while the adjoining subunit contributes the lid, positioned C terminal to the P-loop domain. The P loop contains motifs involved in binding ATP (Walker A box) and orienting the nucleophilic water molecule (Walker B box), while the lid domain contains arginine finger motifs that contact the gamma-phosphate of ATP but only dimers of 7:3 and 4:7 appear to be active. Two single hexameric complexes are loaded onto double-stranded origin DNA to form a double hexameric ing-shaped, toroidal complex which uses ATP binding and hydrolysis to engage DNA within its central channel.. The MCM2-MCM5 interaction appears to be the gate that promotes the opening of the MCM2–7 complex. The isolated N-terminal domain of each subunit drives assembly into a head-to-head double hexamer, Forms ATPase active sites at clefts between dimer interfaces, with one subunit contributing the P loop (a series of loops connecting adjacent parallel beta-strands), while the adjoining subunit contributes the lid, positioned C terminal to the P-loop domain. The P loop contains motifs involved in binding ATP (Walker A box) and orienting the nucleophilic water molecule (Walker B box), while the lid domain contains arginine finger motifs that contact the gamma-phosphate of ATP but only dimers of 7:3 and 4:7 appear to be active.

Gene Ontology: DNA replication origin binding (GO:0003688); premeiotic DNA replication (GO:0006279); MCM complex (GO:0042555); single-stranded DNA binding (GO:0003697); DNA helicase activity (GO:0003678)

Components:
mcm4.L (DNA replication licensing factor mcm4-B, UniProt P30664), 1 copy
mmcm3 (Maternal DNA replication licensing factor mcm3, UniProt P49739), 1 copy
mcm2.L (DNA replication licensing factor mcm2, UniProt P55861), 1 copy
mcm5.L (DNA replication licensing factor mcm5-A, UniProt P55862), 1 copy
mcm6.S (Zygotic DNA replication licensing factor mcm6-B, UniProt Q7ZY18), 1 copy
mcm7.S (DNA replication licensing factor mcm7-A, UniProt Q91876), 1 copy

EC: 3.6.4.12
Rhea reactions: RHEA:13065
Evidence: physical interaction evidence used in manual assertion (ECO:0000353); intact:EBI-876859
References: PMID 15108800, PMID 15928711, PMID 16369567